exophillate aglycone + UDP-alpha-D-glucose = exophillate + UDP + H(+)
Rhea reaction RHEA:82179

Participants:
- exophillate aglycone [4-(2,4-dihydroxy-6-nonylbenzoyloxy)-2-hydroxy-6-nonylbenzoate]: CHEBI:232028; formula C32H45O7, charge -1; SMILES CCCCCCCCCc1cc(OC(=O)c2c(O)cc(O)cc2CCCCCCCCC)cc(O)c1C(=O)[O-]
- UDP-alpha-D-glucose [UDP-α-D-glucose(2−)]: CHEBI:58885; formula C15H22N2O17P2, charge -2; SMILES O=c1ccn([C@@H]2O[C@H](COP(=O)([O-])OP(=O)([O-])O[C@H]3O[C@H](CO)[C@@H](O)[C@H](O)[C@H]3O)[C@@H](O)[C@H]2O)c(=O)[nH]1
- exophillate: CHEBI:232029; formula C38H55O12, charge -1; SMILES CCCCCCCCCc1cc(OC(=O)c2c(CCCCCCCCC)cc(O)cc2O[C@@H]2O[C@H](CO)[C@@H](O)[C@H](O)[C@H]2O)cc(O)c1C(=O)[O-]
- UDP [UDP(3−)]: CHEBI:58223; formula C9H11N2O12P2, charge -3; SMILES O=c1ccn([C@@H]2O[C@H](COP(=O)([O-])OP(=O)([O-])[O-])[C@@H](O)[C@H]2O)c(=O)[nH]1
- H(+) [hydron]: CHEBI:15378; formula H, charge 1; SMILES [H+]
Reaction SMILES (left to right): CCCCCCCCCC1=CC(OC(=O)C2=C(CCCCCCCCC)C=C(O)C=C2O)=CC(O)=C1C(=O)[O-].O=C1C=CN([C@@H]2O[C@H](COP(=O)([O-])OP(=O)([O-])O[C@H]3O[C@H](CO)[C@@H](O)[C@H](O)[C@H]3O)[C@@H](O)[C@H]2O)C(=O)N1>>CCCCCCCCCC1=CC(OC(=O)C2=C(CCCCCCCCC)C=C(O)C=C2O[C@@H]2O[C@H](CO)[C@@H](O)[C@H](O)[C@H]2O)=CC(O)=C1C(=O)[O-].O=C1C=CN([C@@H]2O[C@H](COP(=O)([O-])OP(=O)([O-])[O-])[C@@H](O)[C@H]2O)C(=O)N1.[H+]
Status: approved, chemically balanced.

Enzymes curated in Swiss-Prot (2 proteins, 2 organisms):
- Aspergillus ustus: stmC, UDP-glycosyltransferase stmC (A0A0C1EH92; physiological direction left-to-right; experimental; PMID:38545685)
- Phaeomoniella chlamydospora (Phaeoacremonium chlamydosporum): UCRPC4_g04261, UDP-glycosyltransferase 1 (A0A0G2EAR7; physiological direction left-to-right; experimental; PMID:38545685)

Literature: PMID:38545685
